MNXR154072: L oxoproline transport via ABC system

Reaction: H(+) [side 1] + ADP [side 1] + 5-oxo-L-proline [side 1] + phosphate [side 1] = ATP [side 1] + 5-oxo-L-proline [side 2] + H2O [side 1]
Mass and charge balanced. Transport between compartments.
Compounds:
- H(+) (MNXM1; mnx:PROTON), H, charge 1, SMILES [H+]
- ADP (MNXM40333; chebi:456216), C10H12N5O10P2, charge -3, SMILES NC1=NC=NC2=C1N=CN2[C@@H]1O[C@H](COP(=O)([O-])OP(=O)([O-])[O-])[C@@H](O)[C@H]1O
- 5-oxo-L-proline (MNXM722719; chebi:58402), C5H6NO3, charge -1, SMILES O=C1CC[C@@H](C(=O)[O-])N1
- phosphate (MNXM9; chebi:43474), HO4P, charge -2, SMILES [H]OP(=O)([O-])[O-]
- ATP (MNXM3; chebi:30616), C10H12N5O13P3, charge -4, SMILES NC1=NC=NC2=C1N=CN2[C@@H]1O[C@H](COP(=O)([O-])OP(=O)([O-])OP(=O)([O-])[O-])[C@@H](O)[C@H]1O
- H2O (WATER; mnx:WATER), H2O, charge 0, SMILES [H]O[H]

The same reaction in each source database:
- BiGG 5OXPROabcpp (L oxoproline transport via ABC system): ADP C10H12N5O10P2 [cytosol] + H+ [cytosol] + Phosphate [cytosol] + 5-Oxoproline [cytosol] = ATP C10H12N5O13P3 [cytosol] + H2O H2O [cytosol] + 5-Oxoproline [periplasm]
